MNXR204997: reaction in the MetaNetX namespace

Reaction: hyaluronan (MNXM1582545) [side 1] = hyaluronan (MNXM1582545) [side 2]
Mass and charge balanced. Transport between compartments.

The same reaction in each source database:
- VMH HAtex: hyaluronan [extracellular] => hyaluronan [periplasm]
- VMH HAtly: hyaluronan [extracellular] => hyaluronan [lysosome]
